Phylogenetic distribution of the PlsB/PlsC and PlsX/PlsY/PlsC acyltransferase systems in bacteria
Thematic Review Series: Glycerolipids. Acyltransferases in bacterial glycerophospholipid synthesis. Yong-Mei Zhang, et al. J Lipid Res. 2008 Sep;49(9):1867-1874. PMC2515527, F5

Phylogenetic distribution of the PlsB/PlsC and PlsX/PlsY/PlsC acyltransferase systems in bacteria. Bacterial groups that contain only the PlsB/PlsC pathway to phosphatidic acid are shown in blue, those that have only the PlsX/PlsY/PlsC pathway are shown in yellow, and those that contain members that have both pathways are shown in both colors.
